MNXR194952: reaction in the MetaNetX namespace

Reaction: Z-Arg-Leu-Arg-Gly-Gly-AMC + H2O = Z-Arg-Leu-Arg-Gly-Gly + coumarin 120
Not balanced or not checked.
Compounds:
- Z-Arg-Leu-Arg-Gly-Gly-AMC (MNXM1133040; sabiorkM:31645), C40H56N12O9, charge 0, SMILES CC1=CC(=O)OC2=C1C=CC(N=C(O)CN=C(O)CN=C(O)[C@H](CCCNC(=N)N)N=C(O)[C@H](CC(C)C)N=C(O)[C@H](CCCNC(=N)N)N=C(O)OCC1=CC=CC=C1)=C2
- H2O (WATER; mnx:WATER), H2O, charge 0, SMILES [H]O[H]
- Z-Arg-Leu-Arg-Gly-Gly (MNXM1137303; sabiorkM:31646)
- coumarin 120 (MNXM16857; chebi:51771), C10H9NO2, charge 0, SMILES CC1=CC(=O)OC2=CC(N)=CC=C12
EC numbers: 3.4.22.n14

The same reaction in each source database:
- SABIO-RK 15518: H2O + Z-Arg-Leu-Arg-Gly-Gly-AMC = NH2Mec + Z-Arg-Leu-Arg-Gly-Gly
